decabromobiphenyl ether
organism not stated, Comparative Toxicogenomics Database, MeSH C010902

Interactions in context:
- decabromobiphenyl ether binds to and affects the folding of ACHE protein (PMID 29407791)
